SA-mediated defense signaling networks
Genetic Dissection of Salicylic Acid-Mediated Defense Signaling Networks in Arabidopsis. Gina Ng, et al. Genetics. 2011 Nov;189(3):851-859. PMC3213356, F8

SA-mediated defense signaling networks. SA represents a key hub on the defense signaling networks. Genes regulate SA-mediated defense can be viewed in three types. Type I genes are responsible for SA biosynthesis, with SID2 contributing to the major SA production and SID2-independent pathway playing a minor role. Type II genes encode protein products that do not act directly as SA biosynthetic enzymes. It is possible that these SA regulators might influence SA biosynthetic processes by either modifying the activities of the SA biosynthetic enzymes or regulating precursor availability for SA biosynthesis. Alternatively, they can affect SA stability, sequestration, transport, and/or conjugation. Among the known type II SA genes, EDS5 plays a major role in regulating SA accumulation. Other components also partially affect SA levels. Type III genes include NPR1 as the main SA signal transducer and other signal transducers independent of NPR1. Expression of some SA regulatory genes is known to be regulated by SA, suggesting the existence of multiple signal amplification loops involving SA and SA regulatory genes. In this report, we described a genetic analysis based on the defense-sensitized mutant acd6-1 to elucidate the functional relationships among the SA genes. We showed that the same type of SA genes can additively interact with each other and they can also additively interact with other types of SA genes to affect SA accumulation, defense gene expression, disease resistance, and/or cell death phenotypes in the acd6-1 background. Nonadditive interactions were observed between EDS1 and PAD4 and between ALD1 and NPR1.

Automatic matches of the figure's words to Homo sapiens gene names (unchecked): NPR1
